SynGO synapse annotation of Lrfn3
Organism: Rattus norvegicus
Type: Gene Ontology causal activity model
Rationale: LRFN3 was enriched in postsynaptic density fractions. 15/01/2018 Pim - LRFN3 displays an interaction with the PSD-95 protein (see Additional literature). Experimental description: Methods Subcellular and PSD fractions Subcellular fractionations of the rat brain were prepared as described previously (40). PSD fractions were purified as described previously (41). 40. Huttner, W. B., Schiebler, W., Greengard, P., De Camilli, P. & Synapsin, I. (protein I), a nerve terminal-specific phosphoprotein. III. Its association with synaptic vesicles studied in a highly purified synaptic vesicle preparation. J. Cell Biol. 96, 1374-1388 (1983). 41. Cho, K. O., Hunt, C. A. & Kennedy, M. B. The rat brain postsynaptic density fraction contains a homolog of the Drosophila discs-large tumor suppressor protein. Neuron 9, 929-942 (1992).
Gene products: Lrfn3

Annotated activities:
1. activity of Lrfn3 [cell fractionation, immunodetection assay, qualitative western immunoblotting: PMID 27480238]
   occurs in: postsynaptic density membrane (part of brain) [PMID 27480238]